Organism: Shewanella sp. (strain W3-18-1)

Member: 2-succinyl-5-enolpyruvyl-6-hydroxy-3-cyclohexene-1-carboxylate synthase, gene menD (Sputw3181_3898), UniProt A1RPV7, EC 2.2.1.9
  isochorismate + 2-oxoglutarate + H(+) = 5-enolpyruvoyl-6-hydroxy-2-succinyl-cyclohex-3-ene-1-carboxylate + CO2 [RHEA:25593]
  Cofactors: Mg(2+), Mn(2+), thiamine diphosphate
  Function: Catalyzes the thiamine diphosphate-dependent decarboxylation of 2-oxoglutarate and the subsequent addition of the resulting succinic semialdehyde-thiamine pyrophosphate anion to isochorismate to yield 2-succinyl-5-enolpyruvyl-6-hydroxy-3-cyclohexene-1-carboxylate (SEPHCHC).
  Evidence for the pathway: by sequence model

Sub-pathway: menaquinol from 1,4-dihydroxy-2-naphthoate
Step 2 of 2: Ubiquinone/menaquinone biosynthesis C-methyltransferase UbiE, gene ubiE (Sputw3181_3664), UniProt A1RP78, EC 2.1.1.163, 2.1.1.201
  a 2-demethylmenaquinol + S-adenosyl-L-methionine = a menaquinol + S-adenosyl-L-homocysteine + H(+) [RHEA:42640]
  a 2-methoxy-6-(all-trans-polyprenyl)benzene-1,4-diol + S-adenosyl-L-methionine = a 5-methoxy-2-methyl-3-(all-trans-polyprenyl)benzene-1,4-diol + S-adenosyl-L-homocysteine + H(+) [RHEA:28286]
  Evidence for the pathway: by sequence model

Pathway: menaquinone biosynthesis (quinol/quinone metabolism) in Shewanella sp. (strain W3-18-1).
